O-antigen building blocks biosynthesis (E. coli) (MetaCyc pathway; reactions matched in BKMS-react)

1. UDP-alpha-D-galactopyranose = UDP-alpha-D-galactofuranose
   enzyme: UDP-galactopyranose mutase (EC 5.4.99.9) [Escherichia coli K-12 glf]
   note: natural substrates
   ids: KEGG R00505; MetaCyc GALPMUT-RXN; BRENDA BR256
Gene names in square brackets are Swiss-Prot proteins with that EC number.